A KEGG ortholog group

[Functional classification]
KEGG Orthology (KO) > Brite Hierarchies > Protein families: signaling and cellular processes > Cell adhesion molecules
Cell adhesion molecules > Cadherins > Cadherin related

Name of this ortholog: neural-cadherin
KEGG ortholog K27892
Symbol: CADN

[Genes in model organisms]
Drosophila melanogaster (fruit fly): CadN2, CadN
Caenorhabditis elegans (nematode): hmr-1
Danio rerio (zebrafish): si:dkey-22o22.2, si:ch211-186j3.6

[References]
Jin X et al. Crystal structures of Drosophila N-cadherin ectodomain regions reveal a widely used class of Ca(2)+-free interdomain linkers. Proc Natl Acad Sci U S A 109:E127-34 (2012) PMID:22171007
Kumar A et al. N-cadherin negatively regulates collective Drosophila glial migration through actin cytoskeleton remodeling. J Cell Sci 128:900-12 (2015) PMID:25593128
